Reaction: O2 + 3-Hydroxybenzoate + Reduced acceptor <-> H2O + 2,3-Dihydroxybenzoate + Acceptor (SABIO-RK)